Organism: Homo sapiens
Source: Phospho.ELM

Substrates and sites (3):
- CAMKK2 (calcium/calmodulin dependent protein kinase kinase 2): S511 EGSRREERSLSAPGNLLTKKP; PMID 15209507
- DAPK1 (death associated protein kinase 1): S308 KFAARKKWKQSVRLISLCQRL; PMID 11579085
- STX1A (syntaxin 1A): S188 ASGIIMDSSISKQALSEIETR; PMID 12730201

Kinase or kinase group: DAPK group
